Target: GYG2
Organism: Homo sapiens
Identifier: O15488
Protein name: Glycogenin-2

Regulation collected from pathway and interaction resources:
- AR (Androgen receptor) regulates transcription of GYG2 [HTRIdb; PMID 20610535]
- Binding partners, no direction known: GYG1 [HINT, HPRD, SPIKE; PMID 33961781, 35271311, 9857012, 16189514]; GYS1 [HINT, HPRD, IntAct, SPIKE; PMID 33961781, 35271311, 9346895, 16189514]; IKBKG [InnateDB, Lit-BM-17; PMID 20098747]

Intercellular roles and location: intracellular